7alpha,26-Dihydroxy-4-cholesten-3-one (cpd17478) in ModelSEED biochemistry

formula C27H44O3, charge 0; SMILES CC(CO)CCC[C@@H](C)[C@H]1CC[C@H]2[C@@H]3[C@H](O)C=C4CC(=O)CC[C@]4(C)[C@H]3CC[C@]12C; InChIKey OTCNDCXDJPKZCT-GWUAJDSISA-N

KEGG C17336

Formed in:
- NAD + 7alpha,27-Dihydroxycholesterol <=> NADH + H+ + 7alpha,26-Dihydroxy-4-cholesten-3-one (rxn14174, EC 1.1.1.181)
Consumed in:
- 2 NADPH + 2 O2 + H+ + 7alpha,26-Dihydroxy-4-cholesten-3-one => 3 H2O + 2 NADP + 7alpha-Hydroxy-3-oxo-4-cholestenoate (rxn14236, EC 1.14.13.15)